# SEGLx
KEGG glycan G07156
Also called: (Gal)2 (Glc)1 (LFuc)1 (Cer)1

Properties:
Mass: 632.6 (Cer)
Composition: (Gal)2 (Glc)1 (LFuc)1 (Cer)1

Cross-references:
CCSD
GlyTouCan: G43352AR
JCGGDB: JCGG-STR031348
GlycoEpitope: EP0319

References:
Kawakami Y et al. A novel fucosyltetrahexosylceramide in plerocercoids of the parasite Spirometra erinacei. Eur J Biochem 239:905-11 (1996) PMID:8774742
Iriko H et al. Chemical structures and immunolocalization of glycosphingolipids isolated from Diphyllobothrium hottai adult worms and plerocercoids. Eur J Biochem 269:3549-59 (2002) PMID:12135495
